Lipe (MGI:MGI:96790)
Organism: Mus musculus
Type: Gene Ontology causal activity model

Annotated activities:
- Lipe acts causally upstream of or within diacylglycerol catabolic process [PMID 11717312]
- Lipe acts causally upstream of or within long-chain fatty acid catabolic process [PMID 16804080]
- Lipe acts causally upstream of or within triglyceride catabolic process [PMID 17074755]
- Lipe acts causally upstream of or within cellular response to cold [PMID 30862682]
- Lipe has serine hydrolase activity [PMID 16818490]
- Lipe has triacylglycerol lipase activity [PMID 17074755]
Other statements:
- Lipe (located in cytosol) [PMID 17074755]
- Lipe (located in lipid droplet (part of brown fat)) [PMID 30862682]
- Lipe (located in lipid droplet) [PMID 16804080]